EPB41L3
Type: protein
Organism: Homo sapiens
Identifier: Q9Y2J2
Protein name: Band 4.1-like protein 3

Curated causal relations that act on it:
1. ERG (Transcriptional regulator ERG) represses the expression of EPB41L3 by transcriptional regulation (indirect).
  Evidence (PMID 20860828; Homo sapiens): EPB41L3 downregulation and EPB41L4B upregulation were essentially restricted to the 22 cases with ERG overexpression.